YCH1 (SGD:S000003435)
Organism: Saccharomyces cerevisiae S288C
Type: Gene Ontology causal activity model

Annotated activities:
- YCH1 acts in dephosphorylation [direct assay: PMID 19382206]
- YCH1 has phosphatase activity [direct assay: PMID 19382206]
- YCH1 has thiosulfate-cyanide sulfurtransferase activity [direct assay: PMID 19864628]
Other statements:
- YCH1 (located in cytoplasm) [high throughput direct assay: PMID 14562095]
- YCH1 (located in nucleus) [high throughput direct assay: PMID 14562095]